2-Methyl-propanoyl-CoA + Acceptor = 2-Methylprop-2-enoyl-CoA + Reduced acceptor ( Valine,Leucine and Isoleucine degradation )

Organism: Homo sapiens
Source: INOH (Pathway Commons 12) MI0032831

Steps:

Step 1: Oxidation/reduction
Inputs: Acceptor + 2-Methyl-propanoyl-CoA
Outputs: 2-Methylprop-2-enoyl-CoA + Reduced acceptor
Reversible.
Location: cell
Catalysed by: ACADS
Where:
  2-Methyl-propanoyl-CoA = isobutyryl-CoA
  2-Methylprop-2-enoyl-CoA = methacrylyl-CoA
  Reduced acceptor = hydrogen donor
Follows, from another pathway: (S)-3-Hydroxy-2-methyl-propanoyl-CoA = 2-Methylprop-2-enoyl-CoA + H2O ( Valine,Leucine and Isoleucine degradation )

Genes (1): ACADS